EC 3.4.24.63: meprin B

Class: Hydrolases (EC 3.-.-.-) > Acting on peptide bonds (peptidases) (EC 3.4.-.-) > Metalloendopeptidases (EC 3.4.24.-)
Reaction catalysed:
- Hydrolysis of proteins, including azocasein, and peptides. Hydrolysis of 5-His-|-Leu-6, 6-Leu-|-Cys-7, 14-Ala-|-Leu-15 and 19-Cys-|-Gly-20 bonds in insulin B chain
Comments:
- Inhibited by EDTA and 1,10-phenanthroline, but not by phosphoramidon, captopril or thiorphan.
- Belongs to peptidase family M12A.
Cofactors recorded on its proteins: Zn(2+) (3)

Swiss-Prot proteins (3 in 3 organisms):
- Homo sapiens (Human): MEP1B (Q16820)
- Mus musculus (Mouse): Mep1b (Q61847)
- Rattus norvegicus (Rat): Mep1b (P28826)
